# Cytokine-inducible SH2-containing protein (gene CISH, UniProt Q2HJ53, BMDBP02599)

Organism: Bos taurus
Type: enzyme
General function: Involved in intracellular signaling cascade
Specific function: SOCS family proteins form part of a classical negative feedback system that regulates cytokine signal transduction. CIS is involved in the negative regulation of cytokines that signal through the JAK-STAT5 pathway such as erythropoietin, prolactin and interleukin 3 (IL3) receptor. Inhibits STAT5 trans-activation by suppressing its tyrosine phosphorylation (By similarity). May be a substrate recognition component of a SCF-like ECS (Elongin BC-CUL2/5-SOCS-box protein) E3 ubiquitin-protein ligase complex which mediates the ubiquitination and subsequent proteasomal degradation of target proteins (By similarity).

## Associated metabolites
L-Tyrosine

## Pathways
Protein modification; Protein ubiquitination